A KEGG ortholog group

Pathways
  Amoebiasis (map05146)

This ortholog is serine-rich protein.
KEGG ortholog K23601
Symbol: SREHP

References
  Stanley SL Jr et al. The serine-rich Entamoeba histolytica protein is a phosphorylated membrane protein containing O-linked terminal N-acetylglucosamine residues. J Biol Chem 270:4121-6 (1995) PMID:7876162
